GG-NER (Global genomic nucleotide excision repair)
Signalling relations curated in SPIKE. Organism: Homo sapiens.

- Upstream: POLH activates (+) GG-NER [Auclair 2010, PMID 20457011]
- Upstream: ICL activates (+) GG-NER [Zhao 2009, PMID 19468048]